Organism: Streptococcus pneumoniae serotype 19F (strain G54)

Member: D-alanine--D-alanine ligase, gene ddl (SPG_1580), UniProt B5E721, EC 6.3.2.4
  2 D-alanine + ATP = D-alanyl-D-alanine + ADP + phosphate + H(+) [RHEA:11224]
  Cofactors: Mg(2+), Mn(2+)
  Location: Cytoplasm
  Evidence for the pathway: by sequence model
Member: Phospho-N-acetylmuramoyl-pentapeptide-transferase, gene mraY (SPG_0306), UniProt B5E6Z5, EC 2.7.8.13
  UDP-N-acetyl-alpha-D-muramoyl-L-alanyl-gamma-D-glutamyl-L-lysyl-D-alanyl-D-alanine + di-trans,octa-cis-undecaprenyl phosphate = Mur2Ac(oyl-L-Ala-gamma-D-Glu-L-Lys-D-Ala-D-Ala)-di-trans,octa-cis-undecaprenyl diphosphate + UMP [RHEA:21920]
  Cofactors: Mg(2+)
  Location: Cell membrane; Multi-pass membrane protein
  Function: Catalyzes the initial step of the lipid cycle reactions in the biosynthesis of the cell wall peptidoglycan: transfers peptidoglycan precursor phospho-MurNAc-pentapeptide from UDP-MurNAc-pentapeptide onto the lipid carrier undecaprenyl phosphate, yielding undecaprenyl-pyrophosphoryl-MurNAc-pentapeptide, known as lipid I.
  Evidence for the pathway: by sequence model
Member: UDP-N-acetylenolpyruvoylglucosamine reductase, gene murB (SPG_1329), UniProt B5E5P6, EC 1.3.1.98
  UDP-N-acetyl-alpha-D-muramate + NADP(+) = UDP-N-acetyl-3-O-(1-carboxyvinyl)-alpha-D-glucosamine + NADPH + H(+) [RHEA:12248]
  Cofactors: FAD
  Location: Cytoplasm
  Function: Cell wall formation.
  Evidence for the pathway: by sequence model
Member: UDP-N-acetylmuramate--L-alanine ligase, gene murC (SPG_1445), UniProt B5E685, EC 6.3.2.8
  UDP-N-acetyl-alpha-D-muramate + L-alanine + ATP = UDP-N-acetyl-alpha-D-muramoyl-L-alanine + ADP + phosphate + H(+) [RHEA:23372]
  Location: Cytoplasm
  Function: Cell wall formation.
  Evidence for the pathway: by sequence model
Member: UDP-N-acetylmuramoylalanine--D-glutamate ligase, gene murD (SPG_0628), UniProt B5E2Z8, EC 6.3.2.9
  UDP-N-acetyl-alpha-D-muramoyl-L-alanine + D-glutamate + ATP = UDP-N-acetyl-alpha-D-muramoyl-L-alanyl-D-glutamate + ADP + phosphate + H(+) [RHEA:16429]
  Location: Cytoplasm
  Evidence for the pathway: by sequence model
Member: UDP-N-acetylglucosamine--N-acetylmuramyl-(pentapeptide) pyrophosphoryl-undecaprenol N-acetylglucosamine transferase, gene murG (SPG_0629), UniProt B5E2Z9, EC 2.4.1.227
  Mur2Ac(oyl-L-Ala-gamma-D-Glu-L-Lys-D-Ala-D-Ala)-di-trans,octa-cis-undecaprenyl diphosphate + UDP-N-acetyl-alpha-D-glucosamine = beta-D-GlcNAc-(1->4)-Mur2Ac(oyl-L-Ala-gamma-D-Glu-L-Lys-D-Ala-D-Ala)-di-trans,octa-cis-undecaprenyl diphosphate + UDP + H(+) [RHEA:23192]
  Location: Cell membrane; Peripheral membrane protein; Cytoplasmic side
  Function: Cell wall formation. Catalyzes the transfer of a GlcNAc subunit on undecaprenyl-pyrophosphoryl-MurNAc-pentapeptide (lipid intermediate I) to form undecaprenyl-pyrophosphoryl-MurNAc-(pentapeptide)GlcNAc (lipid intermediate II).
  Evidence for the pathway: by sequence model
Member: Glutamate racemase, gene murI (SPG_1766), UniProt B5E1Z3, EC 5.1.1.3
  L-glutamate = D-glutamate [RHEA:12813]
  Function: Provides the (R)-glutamate required for cell wall biosynthesis.
  Evidence for the pathway: by sequence model

Pathway: peptidoglycan biosynthesis (cell wall biogenesis) in Streptococcus pneumoniae serotype 19F (strain G54).
